50S ribosomal protein 5
KEGG ortholog K19034
Symbol: PSRP5

[Pathways]
- Ribosome (map03010)

[Functional classification]
- KEGG Orthology (KO) > Brite Hierarchies > Protein families: genetic information processing > Ribosome
- Ribosome > Ribosomal proteins > Mitochondria/ Chloroplast > Large subunit
- Ribosomal proteins [br01610.html] > Ribosomal proteins in prokaryotes and eukaryotes

[Genes in model organisms]
- Arabidopsis thaliana (thale cress): PSRP5
- Oryza sativa japonica (Japanese rice): 4324275

[References]
- Tiller N et al. The plastid-specific ribosomal proteins of Arabidopsis thaliana can be divided into non-essential proteins and genuine ribosomal proteins. Plant J 69:302-16 (2012) PMID:21923745
